Ankrah2021 - Genome scale metabolic model of Drosophila gut microbe Acetobacter pomorum (BioModels MODEL2002040003): Glycine, serine and threonine metabolism
Organism: Acetobacter pomorum
1 reaction and 1 gene.

1. Serine-pyruvate aminotransferase, EC 2.6.1.51
   Pyruvate + L-Serine <-> L-Alanine + Hydroxypyruvate  (cytoplasm)
   Genes: ApDm4_0528